MNXR170501: beta-amyrin 16beta-monooxygenase

Reaction: beta-amyrin + reduced [NADPH--hemoprotein reductase] + O2 = oxidized [NADPH--hemoprotein reductase] + maniladiol + H2O
Not balanced or not checked.
Compounds:
- beta-amyrin (MNXM1077; chebi:10352), C30H50O, charge 0, SMILES CC1(C)CC[C@]2(C)CC[C@]3(C)C(=CC[C@@H]4[C@@]5(C)CC[C@H](O)C(C)(C)[C@@H]5CC[C@]43C)[C@@H]2C1
- reduced [NADPH--hemoprotein reductase] (MNXM1090405; rheaG:11964)
- O2 (MNXM735438; chebi:15379), O2, charge 0, SMILES O=O
- oxidized [NADPH--hemoprotein reductase] (MNXM1090406; rheaG:11965)
- maniladiol (MNXM127685; chebi:138945), C30H50O2, charge 0, SMILES CC1(C)CC[C@]2(C)[C@@H](O)C[C@]3(C)C(=CC[C@@H]4[C@@]5(C)CC[C@H](O)C(C)(C)[C@@H]5CC[C@]43C)[C@@H]2C1
- H2O (WATER; mnx:WATER), H2O, charge 0, SMILES [H]O[H]
EC numbers: 1.14.14.63 (beta-amyrin 16beta-monooxygenase)

The same reaction in each source database:
- Rhea 55440: beta-amyrin + reduced [NADPH--hemoprotein reductase] + O2 = maniladiol + oxidized [NADPH--hemoprotein reductase] + H2O + H(+)
